ybhL regulon
Rhizobium leguminosarum bv. viciae 3841, RegPrecise 3

Regulator family: RF00520
Regulog: ybhL - Rhizobiales
Regulator type: RNA regulatory element
Size: 1 genes in 1 operons
Method: comparative genomics reconstruction; positions are relative to the first gene's start codon

Regulated operons:
- ybhL. Element: AGGCATGCTGGAGCT... at -80 (score 71). Genes: ybhL (RL4532): Integral membrane protein.
